iCHOv1: N-GLYCAN DEGRADATION
Organism: Cricetulus griseus
16 reactions and 17 genes.

- 2 H2O + (alpha-D-mannosyl)2-beta-D-mannosyl-N-acetylglucosamine -> 2 D-Mannose + Beta-1,4-mannose-N-acetylglucosamine in the cytosol. Alpha-mannosidase, encoded by Man2c1.
- H2O + De-Fuc form of PA6 (w/o peptide linkage) -> N-Acetyl-D-glucosamine + De-Fuc, reducing GlcNAc removed form of PA6 (w/o peptide linkage) in the cytosol. Endo-beta-N-acetylglucosaminidase, encoded by Engase.
- 2 H2O + De-Fuc, reducing GlcNAc removed form of PA6 (w/o peptide linkage) -> 2 N-Acetylneuraminate + De-Fuc, reducing GlcNAc removed, de-Sia form of PA6 (w/o peptide linkage) in the cytosol. SIAASE, encoded by Neu2.
- H2O + N2m2nmasn (w/o peptide linkage) -> N-Acetyl-D-glucosamine + Reducing GlcNAc removed form of n2m2nmasn (w/o peptide) in the cytosol. Endo-beta-N-acetylglucosaminidase, encoded by Engase.
- H2O + PA6 -> L-Fucose + De-Fuc form of PA6 in the extracellular space. Alpha-fucosidase, extracellular, encoded by Fuca2.
- H2O + PA6 -> L-Fucose + De-Fuc form of PA6 in the lysosome. Alpha-fucosidase, lysosomal, encoded by Fuca1.
- H2O + De-Fuc form of PA6 -> Asn X Ser FSLASH Thr l + De-Fuc form of PA6 (w/o peptide linkage) in the lysosome. Glycosylasparaginase, lysosomal, encoded by Aga.
- H2O + De-Fuc form of PA6 (w/o peptide linkage) -> N-Acetyl-D-glucosamine + De-Fuc, reducing GlcNAc removed form of PA6 (w/o peptide linkage) in the lysosome. Endo-beta-N-acetylglucosaminidase, lysosomal, no gene assigned.
- 2 H2O + De-Fuc, reducing GlcNAc removed form of PA6 (w/o peptide linkage) -> 2 N-Acetylneuraminate + De-Fuc, reducing GlcNAc removed, de-Sia form of PA6 (w/o peptide linkage) in the lysosome. Sialidase, lysosomal, encoded by Galns and Glb1 and Neu1 and Ctsa.
- 2 H2O + De-Fuc, reducing GlcNAc removed, de-Sia form of PA6 (w/o peptide linkage) -> 2 D-Galactose + De-Fuc, reducing GlcNAc removed, de-Sia, de-Gal form of PA6 (w/o peptide linkage) in the lysosome. Beta-galactosidase, lysosomal, encoded by (Galns and Glb1 and Neu1 and Ctsa) or (Glb1 and Ctsa).
- 2 H2O + De-Fuc, reducing GlcNAc removed, de-Sia, de-Gal form of PA6 (w/o peptide linkage) -> 2 N-Acetyl-D-glucosamine + (alpha-D-mannosyl)2-beta-D-mannosyl-N-acetylglucosamine in the lysosome. Beta-N-acetylhexosaminidase, lysosomal, encoded by (LOC100756663 or LOC100756951 or LOC100766960) or Hexa or (Hexa and (LOC100756663 or LOC100756951 or LOC100766960)).
- 2 H2O + (alpha-D-mannosyl)2-beta-D-mannosyl-N-acetylglucosamine -> 2 D-Mannose + Beta-1,4-mannose-N-acetylglucosamine in the lysosome. Alpha-mannosidase, lysosomal, encoded by Man2b1.
- H2O + Beta-1,4-mannose-N-acetylglucosamine -> N-Acetyl-D-glucosamine + D-Mannose in the lysosome. Beta-mannosidase, lysosomal, encoded by Manba or LOC103159932.
- H2O + N-Acetyl-beta-D-glucosaminyl-1,2-alpha-D-mannosyl-1,3-(N-acetyl-beta-D-glucosaminyl-1,2-alpha-D-mannosyl-1,6)-(N-acetyl-beta-D-glucosaminyl-1,4)-beta-D-mannosyl-1,4-N-acetyl-beta-D-glucosaminyl-R -> Asn X Ser FSLASH Thr l + N2m2nmasn (w/o peptide linkage) in the lysosome. Glycosylasparaginase, lysosomal, encoded by Aga.
- H2O + N2m2nmasn (w/o peptide linkage) -> N-Acetyl-D-glucosamine + Reducing GlcNAc removed form of n2m2nmasn (w/o peptide) in the lysosome. Endo-beta-N-acetylglucosaminidase, lysosomal, no gene assigned.
- 3 H2O + Reducing GlcNAc removed form of n2m2nmasn (w/o peptide) -> 3 N-Acetyl-D-glucosamine + (alpha-D-mannosyl)2-beta-D-mannosyl-N-acetylglucosamine in the lysosome. Beta-N-acetylhexosaminidase, lysosomal, encoded by (LOC100756663 or LOC100756951 or LOC100766960) or Hexa or (Hexa and (LOC100756663 or LOC100756951 or LOC100766960)).

Genes: LOC100756663, LOC100756951, LOC100766960, Hexa, Man2c1, Man2b1, Manba, LOC103159932, Engase, Fuca2, Fuca1, Galns, Glb1, Neu1, Ctsa, Aga, Neu2